hydratase-aldolase
KEGG ortholog K11946
Symbol: phdG
EC: 4.1.2.-

Reactions catalysed
cis-4-(1'-Hydroxynaphth-2'-yl)-2-oxobut-3-enoate + H2O <=> 1-Hydroxy-2-naphthaldehyde + Pyruvate (R05648)

Pathways
Polycyclic aromatic hydrocarbon degradation (map00624)
Metabolic pathways (map01100)
Microbial metabolism in diverse environments (map01120)
Degradation of aromatic compounds (map01220)

References
Pagnout C et al. Isolation and characterization of a gene cluster involved in PAH degradation in Mycobacterium sp. strain SNP11: expression in Mycobacterium smegmatis mc(2)155. Res Microbiol 158:175-86 (2007) doi:10.1016/j.resmic.2006.11.002
Stingley RL et al. Molecular characterization of a phenanthrene degradation pathway in Mycobacterium vanbaalenii PYR-1. Biochem Biophys Res Commun 322:133-46 (2004) doi:10.1016/j.bbrc.2004.07.089
